# nkain
Organism: Homo sapiens
Source: Surfaceome, functional category of intercellular communication
Parent category: transporter

Members (3):
1. NKAIN1, NKAIN2, NKAIN3